An Integrative View of the Role of Lachancea thermotolerans in Wine Technology
An Integrative View of the Role of Lachancea thermotolerans in Wine Technology. Javier Vicente, et al. Foods. 2021 Nov;10(11):2878. PMC8625220, F1

Main metabolic routes in L. thermotolerans under fermentative conditions. Metabolic processes are indicated in green, while intermediate or final metabolites are indicated in yellow. The presence of specific transporters is indicated in the scheme. PPP: Pentose Phosphate Pathway. GSH: Glutathione. ROS: Reactive Oxygen Species (Oxidative stress) CAC: Citric Acid Cycle. Source: self-made.
